Relations of Homo sapiens FCRL2 in Comparative Toxicogenomics Database, through Pathway Commons
This database curates links between chemicals and genes. Its gene-to-gene pairs are inferred by rule, often only because both genes are linked to the same chemical, so the cited papers may not show a direct effect.

FCRL2 is affected by CGP 52608 [PMID 28238834]; aflatoxin B1 [PMID 27153756]; amiodarone [PMID 19774075]; benzo[a]pyrene [PMID 27901495]; butanal [PMID 26079696]; ethyl methanesulfonate [PMID 23649840]; formaldehyde [PMID 23649840]; methyl methanesulfonate [PMID 23649840]; propanal [PMID 26079696]; sodium arsenite [PMID 29301061, 34032870]; valproic acid [PMID 29154799]; zoledronic acid [PMID 24714768].
FCRL2 is in a complex with RORA.